Candidate Homo sapiens genes, from OCR of the figure and alias matching: SIK1, SIK2, SIK3, DUSP1, EGR1, CDKN2B, BRCA1, RAD51, ATR, ATM

Paper: PMC8530873
Pathway figure: Stress stimulus produces a physiological response which involves the central nervous system (CNS) and the periphery
